Citiolone (INN)
KEGG drug D07105

## Properties
Formula: C6H9NO2S
Exact mass: 159.0354
Mol weight: 159.21

## Efficacy
Hepatoprotectant

## Classification
Anatomical Therapeutic Chemical (ATC) classification > A ALIMENTARY TRACT AND METABOLISM > A05 BILE AND LIVER THERAPY > A05B LIVER THERAPY, LIPOTROPICS > A05BA Liver therapy > A05BA04 Citiolone

## Comment
ATC code: A05BA04

## Cross-references
CAS: 1195-16-0
PubChem: 51091445
LigandBox: D07105
NIKKAJI: J7.308C
